Upregulated genes (red boxes) related to ER-stress and leading to apoptosis and protein degradation
Transcriptomic Response of Breast Cancer Cells MDA-MB-231 to Docosahexaenoic Acid: Downregulation of Lipid and Cholesterol Metabolism Genes and Upregulation of Genes of the Pro-Apoptotic ER-Stress Pathway. Benoît Chénais, et al. Int J Environ Res Public Health. 2020 May;17(10):3746. PMC7277693, Figure 6

Schematic representation of upregulated genes (red boxes) related to ER-stress and leading to apoptosis and protein degradation. Common names of related proteins are indicated in brackets.

Possible Homo sapiens genes, matched automatically to the figure's text: HSP90B1, DNAJB11, OS9, ERO1B, EIF2AK1, HERPUD1, EIF2S1, TRAF2, EIF2A, HSPA6, ATF4, XBP1, MAP2K7, DDIT3, BCL2
